Organisms with evidence: Fusarium fujikuroi, Lathyrus oleraceus, Arabidopsis thaliana
Source: MetaCyc

Reactions in order:
1. ent-kaurene + oxygen + a reduced [NADPH-hemoprotein reductase] => ent-kaurenol + H2O + an oxidized [NADPH-hemoprotein reductase] (EC 1.14.13.78)
   enzyme: ent-kaur-16-ene,NADPH:oxygen oxidoreductase (hydroxylating) [Gibberella fujikuroi], encoded by CYP503 (O94142)
   enzyme: ent-kaur-16-ene oxidase [Pisum sativum], encoded by CYP701A10 (Q6XAF4)
2. ent-kaurenol + a reduced [NADPH-hemoprotein reductase] + oxygen => ent-kaurenal + an oxidized [NADPH-hemoprotein reductase] + 2 H2O (EC 1.14.13.78)
   enzyme: ent-kaur-16-en-19-ol oxidase [Pisum sativum], encoded by CYP701A10 (Q6XAF4)
   enzyme: ent-kaur-16-en-19-ol,NADPH:oxygen oxidoreductase (hydroxylating) [Gibberella fujikuroi], encoded by CYP503 (O94142)
3. ent-kaurenal + a reduced [NADPH-hemoprotein reductase] + oxygen => ent-kaur-16-en-19-oate + an oxidized [NADPH-hemoprotein reductase] + H2O + H+ (EC 1.14.13.78)
   enzyme: ent-kaur-16-en-19-al oxidase [Pisum sativum], encoded by CYP701A10 (Q6XAF4)
   enzyme: ent-kaur-16-en-19-al,NADPH:oxygen oxidoreductase (hydroxylating) [Gibberella fujikuroi], encoded by CYP503 (O94142)
4. ent-kaur-16-en-19-oate + oxygen + a reduced [NADPH-hemoprotein reductase] => ent-7α-hydroxykaur-16-en-19-oate + H2O + an oxidized [NADPH-hemoprotein reductase] (EC 1.14.13.79)
   enzyme: ent-kaurenoate monooxygenase [Gibberella fujikuroi], encoded by P450-1 (O74292)
   enzyme: ent-kaurenoate monooxygenase [Arabidopsis thaliana], encoded by KAO1 (At1g05160), KAO2 (At2g32440)
   enzyme: ent-kaurenoate monooxygenase [Pisum sativum], encoded by KAO2 (Q84ZW0), KAO1 (Q84ZW1)
5. ent-7α-hydroxykaur-16-en-19-oate + a reduced [NADPH-hemoprotein reductase] + oxygen => gibberellin A12-aldehyde + an oxidized [NADPH-hemoprotein reductase] + 2 H2O (EC 1.14.13.79)
   enzyme: ent-7α-hydroxykaur-16-en-19-oate monooxygenase [Gibberella fujikuroi], encoded by P450-1 (O74292)
   enzyme: ent-7α-hydroxykaur-16-en-19-oate monooxygenase [Arabidopsis thaliana], encoded by KAO1 (At1g05160), KAO2 (At2g32440)
   enzyme: ent-7α-hydroxykaur-16-en-19-oate monooxygenase [Pisum sativum], encoded by KAO2 (Q84ZW0), KAO1 (Q84ZW1)
6. gibberellin A12-aldehyde + a reduced [NADPH-hemoprotein reductase] + oxygen => gibberellin A12 + an oxidized [NADPH-hemoprotein reductase] + H2O + H+ (EC 1.14.13.79)
   enzyme: GA12-aldehyde monooxygenase [Gibberella fujikuroi], encoded by P450-1 (O74292)
   enzyme: GA12-aldehyde monooxygenase [Arabidopsis thaliana], encoded by KAO1 (At1g05160), KAO2 (At2g32440)
   enzyme: GA12-aldehyde monooxygenase [Pisum sativum], encoded by KAO2 (Q84ZW0), KAO1 (Q84ZW1)

Genes (5): CYP503, CYP701A10, P450-1, KAO1, KAO2

The pathway described above is: gibberellin A12 biosynthesis

Identifier: PWY-5034
Synonyms: GA12 biosynthesis
Pathway class: Gibberellin and Gibberellin Precursor Biosynthesis
Part of: superpathway of gibberellin GA12 biosynthesis
Linked pathways: gibberellin A12 -> gibberellin biosynthesis I (non C-3, non C-13 hydroxylation) -> gibberellin biosynthesis II (early C-3 hydroxylation) -> gibberellin biosynthesis III (early C-13 hydroxylation); ent-kaurene -> ent-kaurene biosynthesis I
Expected taxonomic range: Viridiplantae
